MNXR168341: reaction in the MetaNetX namespace

Reaction: H(+) (MNXM1) + ADP (MNXM40333) + 1-hexadecanoyl-2-(9Z-octadecenoyl)-sn-glycero-3-phosphate (MNXM739325) = 1-hexadecanoyl-2-(9Z-octadecenoyl)-sn-glycerol (MNXM32795) + ATP (MNXM3)
Mass and charge balanced.
Compounds:
- H(+) (MNXM1; mnx:PROTON), H, charge 1, SMILES [H+]
- ADP (MNXM40333; chebi:456216), C10H12N5O10P2, charge -3, SMILES NC1=NC=NC2=C1N=CN2[C@@H]1O[C@H](COP(=O)([O-])OP(=O)([O-])[O-])[C@@H](O)[C@H]1O
- 1-hexadecanoyl-2-(9Z-octadecenoyl)-sn-glycero-3-phosphate (MNXM739325; chebi:64839), C37H69O8P, charge -2, SMILES CCCCCCCC/C=C\CCCCCCCC(=O)O[C@H](COC(=O)CCCCCCCCCCCCCCC)COP(=O)([O-])[O-]
- 1-hexadecanoyl-2-(9Z-octadecenoyl)-sn-glycerol (MNXM32795; chebi:75466), C37H70O5, charge 0, SMILES CCCCCCCC/C=C\CCCCCCCC(=O)O[C@@H](CO)COC(=O)CCCCCCCCCCCCCCC
- ATP (MNXM3; chebi:30616), C10H12N5O13P3, charge -4, SMILES NC1=NC=NC2=C1N=CN2[C@@H]1O[C@H](COP(=O)([O-])OP(=O)([O-])OP(=O)([O-])[O-])[C@@H](O)[C@H]1O

The same reaction in each source database:
- Rhea 43416: 1-hexadecanoyl-2-(9Z-octadecenoyl)-sn-glycerol + ATP = 1-hexadecanoyl-2-(9Z-octadecenoyl)-sn-glycero-3-phosphate + ADP + H(+)
